# TNFRSF13B
Type: protein
Organism: Homo sapiens
Identifier: O14836
Protein name: Tumor necrosis factor receptor superfamily member 13B

Curated causal relations that act on it:
TNFSF13 (Tumor necrosis factor ligand superfamily member 13) up-regulates TNFRSF13B by binding.
  Evidence (PMID 10956646; Homo sapiens): Tumor necrosis factor (tnf) receptor superfamily member taci is a high affinity receptor for tnf family members april and blys.

TNFSF13B (Tumor necrosis factor ligand superfamily member 13B) up-regulates TNFRSF13B by binding.
  Evidence (PMID 10956646; Homo sapiens): Tumor necrosis factor (tnf) receptor superfamily member taci is a high affinity receptor for tnf family members april and blys.